MIR412 (Homo sapiens): relations recorded in Comparative Toxicogenomics Database

MIR412 is affected by benzo[a]pyrene [PMID 27901495]; paracetamol [PMID 25092309]; paraquat [PMID 25314302]; progesterone [PMID 22950660].